A drug

## Properties
  Formula: C13H14N2O. HCl
  Exact mass: 250.0873
  Mol weight: 250.72

## Efficacy
  Spinal analgesic, alpha2-Adrenergic receptor agonist

## Targets
  ADRA2

## Pathways of the targets
  Neuroactive ligand-receptor interaction (hsa04080)

This drug is Fadolmidine hydrochloride (USAN).
KEGG drug D04124

## Classification
  Target-based classification of drugs > G Protein-coupled receptors > Rhodopsin family > Adrenaline > ADRA2

## Cross-references
  CAS: 189353-32-0
  PubChem: 47206072
  LigandBox: D04124
